dothistromin biosynthetic gene cluster (FunBGCs FBGC00587)

Organism: Dothistroma septosporum NZE10
Core enzymes: none

Genes, in cluster order
- estA (DOTSEDRAFT_75609; EME38960.1; 328 aa, +): esterase EstA

References: PMID 23209441, doi:10.1371/journal.pgen.1003088